Reaction: 26-hydroxy-27-methyl-zymosterol (MNXM14422) = methanol (MNXM729799) + 26,27-dehydrozymosterol (MNXM8080)
Mass and charge balanced.

The same reaction in each source database:
- ModelSEED: Methanol + 26,27-dehydrozymosterol = 24-alkyl sterol 3

Names: RXN-11203.c

Source identifiers: ModelSEED rxn21492
MetaNetX MNXR175963
